EC 2.1.1.101: macrocin O-methyltransferase

Reaction catalysed:
- macrocin + S-adenosyl-L-methionine = tylosin + S-adenosyl-L-homocysteine + H(+)
Other names: MOMT
Comments:
- The 3-hydroxyl group of a 2-O-methyl-6-deoxy-D-allose residue in the macrolide antibiotic macrocin acts as methyl acceptor.
- Isolated from Streptomyces fradiae.
- Tylosin is a macrolide antibiotic.
- Not identical with EC 2.1.1.102.
Class: Transferases (EC 2.-.-.-) > Transferring one-carbon groups (EC 2.1.-.-) > Methyltransferases (EC 2.1.1.-)
Rhea reactions: macrocin + S-adenosyl-L-methionine = tylosin + S-adenosyl-L-homocysteine + H(+) (RHEA:17269)
Pathways recorded on its proteins:
- Antibiotic biosynthesis; tylosin biosynthesis (1)

Swiss-Prot proteins (1 in 1 organisms):
- Streptomyces fradiae (Streptomyces roseoflavus): tylF (Q9S4D5)
